Richards2016 - Genome-scale metabolic reconstruction of Methanococcus maripaludis (iMR539) (BioModels BIOMD0000001099): Pyridoxin(Vitamin B6) Biosynthesis
Organism: Methanococcus maripaludis
1 reaction and 2 genes.

1. rxn05144
   L-Glutamine + Glyceraldehyde3-phosphate + D-Ribulose5-phosphate → 2 H+ + 3 H2O + Phosphate + L-Glutamate + Pyridoxal phosphate  (cytosol)
   Genes: MMP0103 or MMP1656